Causal activity model. Organism: Danio rerio.

1. mRNA binding, enabled by pum1 [direct assay: PMID 24062337]
   input: ccnb1 [PMID 24062337]
   part of: germ plasm mRNA localization [PMID 24062337]

Gene products: ccnb1, pum1

Model: ZDB-PUB-131024-5 pum1 Drer